MNXR179447: RXN-4306

Reaction: N(6)-(dimethylallyl)adenosine 5'-diphosphate (MNXM2845) + NADPH (MNXM738702) = 9-ribosyl-trans-zeatin 5'-diphosphate (MNXM3721) + NADP(+) (MNXM5)
Not balanced or not checked.
Compounds:
- N(6)-(dimethylallyl)adenosine 5'-diphosphate (MNXM2845; chebi:73533), C15H20N5O10P2, charge -3, SMILES CC(C)=CCNC1=NC=NC2=C1N=CN2[C@@H]1O[C@H](COP(=O)([O-])OP(=O)([O-])[O-])[C@@H](O)[C@H]1O
- NADPH (MNXM738702; chebi:57783), C21H26N7O17P3, charge -4, SMILES NC(=O)C1=CN([C@@H]2O[C@H](COP(=O)([O-])OP(=O)([O-])OC[C@H]3O[C@@H](N4C=NC5=C4N=CN=C5N)[C@H](OP(=O)([O-])[O-])[C@@H]3O)[C@@H](O)[C@H]2O)C=CC1
- 9-ribosyl-trans-zeatin 5'-diphosphate (MNXM3721; chebi:87950), C15H20N5O11P2, charge -3, SMILES C/C(=C\CNC1=NC=NC2=C1N=CN2[C@@H]1O[C@H](COP(=O)([O-])OP(=O)([O-])[O-])[C@@H](O)[C@H]1O)CO
- NADP(+) (MNXM5; chebi:58349), C21H25N7O17P3, charge -3, SMILES NC(=O)C1=CC=C[N+]([C@@H]2O[C@H](COP(=O)([O-])OP(=O)([O-])OC[C@H]3O[C@@H](N4C=NC5=C4N=CN=C5N)[C@H](OP(=O)([O-])[O-])[C@@H]3O)[C@@H](O)[C@H]2O)=C1

The same reaction in each source database:
- ModelSEED rxn30829 (RXN-4306; reac_759): NADPH + Isopentenyl-ADP = NADP + trans-Zeatin riboside diphosphate
